deoxynivalenol
organism not stated, Comparative Toxicogenomics Database, MeSH C007262

Interactions in context:
- deoxynivalenol promotes the reaction [[Lipopolysaccharides co-treated with IL1B protein co-treated with TNF protein co-treated with IFNG protein] results in increased secretion of CXCL8 protein] (PMID 20633634)
- deoxynivalenol promotes the reaction [[Lipopolysaccharides co-treated with IL1B protein co-treated with TNF protein co-treated with IFNG protein] results in increased abundance of Dinoprostone] (PMID 20633634)
